Drug group: Clesacostat
KEGG drug group DG03124

Members:
  D11902  Clesacostat (USAN)
  D11903  Clesacostat tromethamine (USAN)
